T-box(Lys) regulon
Bacillus amyloliquefaciens FZB42, RegPrecise 3

Biological process: Amino acid metabolism
Effector: Lys-tRNA
Regulator family: RF00230
Regulog: T-box(Lys) - Bacillales
Regulator type: RNA regulatory element
Size: 1 genes in 1 operons
Method: comparative genomics reconstruction; positions are relative to the first gene's start codon

Regulated operons:
- lysX. Element: CCGAAAAGCGCTGAA... at -278 (score 85.6). Genes: lysX (RBAM_024030): Lysine permease, MFS family.
